Organism: Escherichia coli O17:K52:H18 (strain UMN026 / ExPEC)

Sub-pathway: L-threonine from L-aspartate
Step 4 of 5: Homoserine kinase, gene thrB (ECUMN_0003), UniProt B7N7M8, EC 2.7.1.39
  L-homoserine + ATP = O-phospho-L-homoserine + ADP + H(+) [RHEA:13985]
  Location: Cytoplasm
  Function: Catalyzes the ATP-dependent phosphorylation of L-homoserine to L-homoserine phosphate.
  Evidence for the pathway: by sequence model

Pathway: L-threonine biosynthesis (amino-acid biosynthesis) in Escherichia coli O17:K52:H18 (strain UMN026 / ExPEC).
